Dimethylallyl diphosphate biosynthesis in Mycobacterium tuberculosis (strain CDC 1551 / Oshkosh)

Class: Isoprenoid biosynthesis

Sub-pathway: dimethylallyl diphosphate from (2E)-4-hydroxy-3-methylbutenyl diphosphate
Step 1 of 1: 4-hydroxy-3-methylbut-2-enyl diphosphate reductase 1, gene ispH1 (MT3490), UniProt P9WKF8, EC 1.17.7.4
  isopentenyl diphosphate + 2 oxidized [2Fe-2S]-[ferredoxin] + H2O = (2E)-4-hydroxy-3-methylbut-2-enyl diphosphate + 2 reduced [2Fe-2S]-[ferredoxin] + 2 H(+) [RHEA:24488]
  dimethylallyl diphosphate + 2 oxidized [2Fe-2S]-[ferredoxin] + H2O = (2E)-4-hydroxy-3-methylbut-2-enyl diphosphate + 2 reduced [2Fe-2S]-[ferredoxin] + 2 H(+) [RHEA:24825]
  Cofactors: [4Fe-4S] cluster
  Function: Catalyzes the conversion of 1-hydroxy-2-methyl-2-(E)-butenyl 4-diphosphate (HMBPP) into a mixture of isopentenyl diphosphate (IPP) and dimethylallyl diphosphate (DMAPP). Acts in the terminal step of the DOXP/MEP pathway for isoprenoid precursor biosynthesis.
  Evidence for the pathway: by sequence model
Step 1 of 1: 4-hydroxy-3-methylbut-2-enyl diphosphate reductase 2, gene ispH2 (MT1141), UniProt P9WKG0, EC 1.17.7.4
  isopentenyl diphosphate + 2 oxidized [2Fe-2S]-[ferredoxin] + H2O = (2E)-4-hydroxy-3-methylbut-2-enyl diphosphate + 2 reduced [2Fe-2S]-[ferredoxin] + 2 H(+) [RHEA:24488]
  dimethylallyl diphosphate + 2 oxidized [2Fe-2S]-[ferredoxin] + H2O = (2E)-4-hydroxy-3-methylbut-2-enyl diphosphate + 2 reduced [2Fe-2S]-[ferredoxin] + 2 H(+) [RHEA:24825]
  Cofactors: [4Fe-4S] cluster
  Evidence for the pathway: by sequence model

Sub-pathway: dimethylallyl diphosphate from isopentenyl diphosphate
Step 1 of 1: Isopentenyl-diphosphate Delta-isomerase, gene idi (MT1787), UniProt P9WKK4, EC 5.3.3.2
  isopentenyl diphosphate = dimethylallyl diphosphate [RHEA:23284]
  Cofactors: Mg(2+), Mn(2+)
  Location: Cytoplasm
  Function: Catalyzes the 1,3-allylic rearrangement of the homoallylic substrate isopentenyl (IPP) to its highly electrophilic allylic isomer, dimethylallyl diphosphate (DMAPP).
  Evidence for the pathway: by sequence model
